Relations of Homo sapiens HEATR3 in Comparative Toxicogenomics Database, through Pathway Commons
This database curates links between chemicals and genes. Its gene-to-gene pairs are inferred by rule, often only because both genes are linked to the same chemical, so the cited papers may not show a direct effect.

HEATR3 has its expression controlled by NOG [PMID 27188386]; PIK3CA [PMID 20453058].
HEATR3 has its state changed by OGA.
HEATR3 is affected by (-)-epigallocatechin 3-gallate [PMID 22079256]; 17beta-estradiol [PMID 20106945, 21632981, 31614463]; FR900359 [PMID 37730182]; N(alpha)-methyl-L-tryptophan [PMID 31054353]; Resveratrol [PMID 23557933]; all-trans-retinoic acid [PMID 33167477]; atrazine [PMID 22378314]; benzo[a]pyrene [PMID 20064835, 21632981, 27901495]; butan-1-ol [PMID 29432896]; caffeine [PMID 35688186]; cisplatin [PMID 27392435]; cobalt dichloride [PMID 19320972]; copper(II) sulfate [PMID 19549813, 19789285]; cylindrospermopsin [PMID 24921660]; dorsomorphin [PMID 27188386]; enzyme inhibitor [PMID 23301498]; ethyl methanesulfonate [PMID 23649840]; formaldehyde [PMID 23649840]; ivermectin [PMID 32959892]; lead(0) [PMID 28903495]; methyl methanesulfonate [PMID 23649840]; methylmercury chloride [PMID 28001369]; nickel atom [PMID 24768652, 25583101]; paracetamol [PMID 21420995, 29067470]; potassium chromate [PMID 22079256].
HEATR3 is affected by quercetin [PMID 21632981]; quinolin-8-ol [PMID 21632981]; ribonucleotide; sodium arsenite [PMID 34032870]; sunitinib [PMID 31533062]; urethane [PMID 28818685]; valproic acid [PMID 23179753, 26272509, 27188386]; vorinostat [PMID 27188386].